Organism: Homo sapiens

Complexes listed under this subunit:
- [this subunit] x3 [PDB; PDB:2g6z]

Subunit: DUSP5